Reaction: L-glutamine (MNXM37) + ATP (MNXM3) + L-Aspartyl-tRNA(Asn) (MNXM730172) + H2O (WATER) = ADP (MNXM40333) + L-glutamate (MNXM741173) + L-Asparaginyl-tRNA(Asn) (MNXM741177) + phosphate (MNXM9)
Not balanced or not checked.
Compounds:
- L-glutamine (MNXM37; chebi:58359), C5H10N2O3, charge 0, SMILES NC(=O)CC[C@H]([NH3+])C(=O)[O-]
- ATP (MNXM3; chebi:30616), C10H12N5O13P3, charge -4, SMILES NC1=NC=NC2=C1N=CN2[C@@H]1O[C@H](COP(=O)([O-])OP(=O)([O-])OP(=O)([O-])[O-])[C@@H](O)[C@H]1O
- L-Aspartyl-tRNA(Asn) (MNXM730172; biggM:asptrna_asn)
- H2O (WATER; mnx:WATER), H2O, charge 0, SMILES [H]O[H]
- ADP (MNXM40333; chebi:456216), C10H12N5O10P2, charge -3, SMILES NC1=NC=NC2=C1N=CN2[C@@H]1O[C@H](COP(=O)([O-])OP(=O)([O-])[O-])[C@@H](O)[C@H]1O
- L-glutamate (MNXM741173; chebi:29985), C5H8NO4, charge -1, SMILES [NH3+][C@@H](CCC(=O)[O-])C(=O)[O-]
- L-Asparaginyl-tRNA(Asn) (MNXM741177; biggM:asntrna), C14H19N7O5*, charge 1, SMILES [*]CC1OC(N2C=NC3=C2N=CN=C3N)C(OC(=O)C([NH3+])CC(N)=O)C1O
- phosphate (MNXM9; chebi:43474), HO4P, charge -2, SMILES [H]OP(=O)([O-])[O-]

The same reaction in each source database:
- BiGG: ADP C10H12N5O10P2 + L-Asparaginyl-tRNA(Asn) + L-Glutamate + H+ + Phosphate = ATP C10H12N5O13P3 + L-Glutamine + H2O H2O + L-Aspartyl-tRNA(Asn)

Names: Aspartyl-tRNA(Asn) amidotransferase; asparaginyl-tRNA synthase (glutamine-hydrolyzing)
EC numbers: 6.3.5.6 (asparaginyl-tRNA synthase (glutamine-hydrolyzing))
Source identifiers: BiGG ASNTRAT
MetaNetX MNXR153023
